EC 2.3.3.10: hydroxymethylglutaryl-CoA synthase (BRENDA) (part 4 of 5)
Reaction: acetyl-CoA + H2O + acetoacetyl-CoA = (S)-3-hydroxy-3-methylglutaryl-CoA + CoA

Source tissue:
- in flower bud expression of BjHMGS1 and BjHMGS2, no expression of BjHMGS3 and BjHMGS4; Brassica juncea [Nagegowda 2005]
- no expressed in small intestine, stomach, kidney, ovary or testis; Sus scrofa [Hegardt 1999]
- adrenal gland; Homo sapiens, Rattus norvegicus [Rokosz 1994, Scharnagl 1995]
- bark (strongly expressed in latex and bark); Hevea brasiliensis [Wu 2018]
- brain; Homo sapiens [Puisac 2012]
- brain (synthases I, II and III); Gallus gallus [Clinkenbeard 1975b]
- Caco-2 cell (enzyme is a direct target of c-Myc, which represses hydroxymethylglutaryl-CoA synthase transcriptional activity); Homo sapiens [Camarero 2006]
- colon; Homo sapiens [Camarero 2006, Puisac 2012]
- corpus allatum; Locusta migratoria, Diploptera punctata [Cabano 1997]
- cotyledon; Brassica juncea [Alex 2000]
- cotyledon (GhHMGS1D is moderately expressed at 40 days post anthesis. GhHMGS3D is significantly expressed at 0 and 30 days post anthesis); Gossypium hirsutum [Liu 2019]
- embryo; Blattella germanica [Casals 2001]
- fat body; Blattella germanica [Cabano 1997]
- fetus; Homo sapiens [Rokosz 1994]
- fibroblast; Homo sapiens [Rokosz 1994, Montamat 1995, Scharnagl 1995]
- flower (developmental regulation); Brassica juncea [Alex 2000]
- flower (predominantly expressed in flowers); Matricaria chamomilla [Tao 2016]
- flower (preferentially expressed in flowers and roots); Chamaemelum nobile [Cheng 2016]
- flower bud (expression of BjHMGS1 and BjHMGS2. No expression of BjHMGS3 and BjHMGS4); Brassica juncea [Nagegowda 2005]
- glial cell (satellite glial cells in dorsal root ganglia. HMGCS1 but not HMGCS2 immunoreactivity in satellite glial cells is reduced in the fifth lumbar (L5) dorsal root ganglion that contain axotomized neurons following L5 spinal nerve ligation in rats. HMGCS1 protein level in axotomized L5 dorsal root ganglia is reduced after spinal nerve ligation to 66% at 3 days and 58% at 28 days of its level in control samples, whereas HMGCS2 protein is comparable between injured and control dorsal root ganglia); Rattus norvegicus [Wang 2016]
- heart; Homo sapiens [Puisac 2012]
- HeLa cell; Homo sapiens [Liu 2008]
- hepatocyte; Bos taurus, Rattus norvegicus [Lowe 1985b, Hegardt 1999]
- hypocotyl; Brassica juncea [Alex 2000]
- kidney; Meleagris gallopavo, Columba livia, Rattus norvegicus, Homo sapiens [Clinkenbeard 1975b, Yi 2010, Puisac 2012]
- large intestine (of adults); Sus scrofa [Hegardt 1999]
- larva; Danio rerio [Mathews 2014]
- latex; Hevea brasiliensis [Liao 2014a]
- latex (strongly expressed in latex and bark); Hevea brasiliensis [Wu 2018]
- laticifer (HMGS2 is well expressed); Hevea brasiliensis [Sirinupong 2005]
- leaf; Camptotheca acuminata, Matricaria chamomilla [Kai 2013, Tao 2016]
- leaf (HMGS2 is poorly expressed); Hevea brasiliensis [Sirinupong 2005]
- leukocyte; Homo sapiens [Puisac 2012]
- liver; Gallus gallus, Cavia porcellus, Rattus norvegicus, Meleagris gallopavo, Columba livia, Bos taurus, Mus musculus, Sus scrofa, Homo sapiens [Allred 1973, Cornforth 1974, Clinkenbeard 1975a, Clinkenbeard 1975b, Miziorko 1975, Reed 1975a, Reed 1975b, Page 1978, Menahan 1981, Lowe 1985a, Lowe 1985b, Miziorko 1985, Greenspan 1987, Miziorko 1988, Mayer 1990, Greenspan 1993, Misra 1993, Rokosz 1994, Montamat 1995, Scharnagl 1995, Misra 1996, Cabano 1997, Barrero 2001, Sutherlin 2002, Hegardt 1999]
- liver; further papers [Tomoda 2004, Andringa 2008, Puisac 2012]
- liver (hepatic mRNA expression of 3-hydroxyl-3-methyl-glutaryl-CoA synthase is significantly decreased (27%) in the liver of gallstone patients compared with gallstone-free patients); Homo sapiens [Castro 2007]
- liver (of adults); Sus scrofa [Hegardt 1999]
- lung; Homo sapiens [Puisac 2012]
- melanoma cell (although HMGCS1 expression does not correlate with BRAFV600E mutation in human melanoma cells, HMGCS1 is selectively important for proliferation of BRAFV600E-positive melanoma and colon cancer cells but not control cells harboring activeN/KRAS mutants, and stable knockdown of HMGCS1 only attenuated colony formation and tumor growth potential of BRAFV600E melanoma cells); Homo sapiens [Zhao 2017]
- midgut (anterior midgut, topically applied juvenile hormone III induced enzyme mRNA levels up to 6.5fold); Ips pini [Bearfield 2006]
- myocardium; Rattus norvegicus [Menahan 1981]
- oligodendrocyte; Danio rerio [Mathews 2014]
- ovary; Cricetulus griseus, Blattella germanica, Homo sapiens [Greenspan 1987, Rokosz 1994, Montamat 1995, Scharnagl 1995, Cabano 1997, Puisac 2012]
- pancreas; Homo sapiens, Rattus norvegicus [Puisac 2012, Satoh 2013]
- petal (GhHMGS1A is moderately expressed at 10 and 40 days post anthesis. GhHMGS1D is moderately expressed at 40 days post anthesis. GhHMGS3A is relatively highly expressed at 20 days post anthesis); Gossypium hirsutum [Liu 2019]
- petiole (HMGS2 is well expressed); Hevea brasiliensis [Sirinupong 2005]
- plant ovule (GhHMGS1A is moderately expressed at 10 and 40 days post anthesis. GhHMGS1D is moderately expressed at 40 days post anthesis. Although the GhHMGS2D expression level is generally low in the examined tissues, GhHMGS2D expression is relatively high in the ovules at 10 and 20 days post anthesis. GhHMGS3A is relatively highly expressed at 20 days post anthesis. GhHMGS3D is significantly expressed at 0 and 30 days post anthesis); Gossypium hirsutum [Liu 2019]
- prostate gland; Homo sapiens [Puisac 2012]
- root; Matricaria chamomilla [Tao 2016]
- root (GhHMGS1A and GhHMGS1D were most highly expressed in the roots. The six 3-hydroxy-3-methylglutaryl coenzyme A synthase genes are expressed in all tested tissues, with most genes considerably expressed in the roots. GhHMGS3A and GhHMGS3D expression patterns are similar. Both genes are highly expressed in the roots and ovules at 40 days post anthesis); Gossypium hirsutum [Liu 2019]
- root (lowest expression); Tripterygium wilfordii [Liu 2014]
- root (preferentially expressed in flowers and roots); Chamaemelum nobile [Cheng 2016]
- seed (developmental regulation); Brassica juncea [Alex 2000]
- seedling; Raphanus sativus [Montamat 1995]
- seedling (developmental regulation. Expression is highest in young hypocotyls and is induced during the greening of etiolated cotyledons); Brassica juncea [Alex 2000]
- skeletal muscle; Homo sapiens [Puisac 2012]
- small intestine; Homo sapiens [Puisac 2012]
- small intestine (mRNA levels in newborn rats is low, when suckling begins, there is a net increase in gene expression up to day 12, levels then plateau until day 15, and then decreases progressively throughout the suckling period, becoming zero after weaning (day 21) and remains so in the adult rat); Rattus norvegicus [Hegardt 1999]
- spleen; Homo sapiens [Puisac 2012]
- stem; Matricaria chamomilla [Tao 2016]
- stem (GhHMGS1A is moderately expressed at 10 and 40 days post anthesis. GhHMGS1D is moderately expressed at 40 days post anthesis. Although the GhHMGS2A level is generally low in the examined tissues, GhHMGS2A expression is relatively high in the stems. GhHMGS3A is relatively highly expressed at 20 days post anthesis. GhHMGS3D is significantly expressed at 0 and 30 days post anthesis); Gossypium hirsutum [Liu 2019]
- stem (highest expression); Tripterygium wilfordii [Liu 2014]
- testis; Homo sapiens [Puisac 2012]
- thymus; Homo sapiens [Puisac 2012]

Variants:
- construction of a double mutant by deletion of genes involved in leucine degradation and disruption of hydroxymethylglutaryl-Coa synthase gene. For the mutant, a dramatic decrease is observed of isovaleryl-CoA derived iso-odd fatty acids; Myxococcus xanthus [Bode 2006]
- A110G (overall reaction rate increases 140fold due to adjustments in the active site that result in additional stabilization of all three steps of the reaction pathway. Crystallization data); Enterococcus faecalis [Steussy 2006]
- C117A (Km-value for acetyl-CoA is 1.7fold higher than the wild-type value, specific activity is 30% of wild-type activity); Hevea brasiliensis [Sirinupong 2005]
- C212C (mutation causes 6fold decreased maximal velocity); Brassica juncea [Nagegowda 2004]
- F174L (the mutant shows 10000fold decrease of activity compared to the wild type enzyme); Homo sapiens [Shafqat 2010]
- G169D (the mutant is associated with HMGCS2 deficiency); Homo sapiens [Shafqat 2010]
- G212R (inactive); Homo sapiens [Shafqat 2010]
- G388R (the mutant is associated with HMGCS2 deficiency); Homo sapiens [Shafqat 2010]
- H188N (mutation causes 8fold decreased maximal velocity, mutant enzyme does not display substrate inhibition by acetoacetyl-CoA); Brassica juncea [Nagegowda 2004]
- H188N (the mutant lacks substrate inhibition by acetoacetyl-CoA and shows 8fold decreased enzyme activity); Brassica juncea [Wang 2012]
- H188N/S359A (10fold increased specific activity, no inhibition by acetoacetyl-CoA); Brassica juncea [Nagegowda 2004]
- H188N/S359A (the double mutant displays a 10fold increased enzyme activity and lacks inhibition by acetoacetyl-CoA); Brassica juncea [Wang 2012]
- H189Q (the mutation disrupts enzyme function and diminishes cholesterol synthesis); Danio rerio [Mathews 2014]
- I407T (the mutant is associated with HMGCS2 deficiency); Homo sapiens [Shafqat 2010]
- I56N (the mutant is associated with HMGCS2 deficiency); Homo sapiens [Shafqat 2010]
- K243E (the mutant is associated with HMGCS2 deficiency); Homo sapiens [Shafqat 2010]
- L266S (the mutant is associated with HMGCS2 deficiency); Homo sapiens [Shafqat 2010]
- M307T (the mutant is associated with HMGCS2 deficiency); Homo sapiens [Shafqat 2010]
- N115A (KI value for acetoacetyl-CoA is 2.3fold higher than the wild-type value, the turnover number for acetyl-CoA is 17.7fold lower than wild-type value, KM-value is 1.6fold lower than wild-type value); Brassica juncea [Nagegowda 2004]
- N326A (Km-value for acetyl-CoA is 1.6fold higher than the wild-type value, specific activity is 5% of wild-type activity); Hevea brasiliensis [Sirinupong 2005]
- R157A (mutation causes 14fold decreased maximal velocity); Brassica juncea [Nagegowda 2004]
- R188H (the mutant is associated with HMGCS2 deficiency); Homo sapiens [Shafqat 2010]
- R424X (the truncated mutant is nonfunctional); Homo sapiens [Shafqat 2010]
- R500H (inactive); Homo sapiens [Shafqat 2010]
- R505Q (the mutant is associated with HMGCS2 deficiency); Homo sapiens [Shafqat 2010]
- S356A (KI value for acetoacetyl-CoA is 5.2fold higher than the wild-type value, the turnover number for acetyl-CoA is 25.8fold lower than wild-type value, KM-value is 1.6fold lower than wild-type value); Brassica juncea [Nagegowda 2004]
- S359A (10fold increased specific activity); Brassica juncea [Nagegowda 2004]
- S359A (the mutant demonstrates 10fold higher activity as the wild type enzyme); Brassica juncea [Wang 2012]
- S359A (the mutant displays a 10fold higher enzyme activity as the wild type enzyme); Brassica juncea [Liao 2014b]
- S89A (KI value for acetoacetyl-CoA is 1.2fold higher than the wild-type value, the turnover number for acetyl-CoA is 54.6fold lower than wild-type value, KM-value is 2.3fold lower than wild-type value); Brassica juncea [Nagegowda 2004]
- T233A (the mutant is associated with HMGCS2 deficiency); Homo sapiens [Shafqat 2010]
- V54M (the mutant is associated with HMGCS2 deficiency); Homo sapiens [Shafqat 2010]
- Y167C (the mutant is associated with HMGCS2 deficiency); Homo sapiens [Shafqat 2010]
- Y84X (the truncated mutant is nonfunctional); Homo sapiens [Shafqat 2010]

Subunits:
- x * 51280, calculated from amino acid sequence; Hevea brasiliensis [Liao 2014a]
- x * 51975, matrix-assisted laser desorption ionization-time of flight mass spectrometry; Haloferax volcanii [VanNice 2013]
- x * 52400, SDS-PAGE; Brassica juncea [Liao 2014b]
- x * 65000, SDS-PAGE; Haloferax volcanii [VanNice 2013]
- dimer; Gallus gallus, Homo sapiens, Bos taurus, Brassica juncea, Staphylococcus aureus [Lowe 1985a, Rokosz 1994, Chun 2000b, Sutherlin 2002, Nagegowda 2004, Campobasso 2004]
- dimer (2 * 42000, calculated from amino acid sequence); Enterococcus faecalis [Sutherlin 2002]
- dimer (2 * 45000, SDS-PAGE); Enterococcus faecalis [Sutherlin 2002]
- dimer (2 * 47900, SDS-PAGE); Bos taurus [Lowe 1985a]
- dimer (2 * 52000, mitochondrial synthase, synthase I, SDS-PAGE); Gallus gallus [Clinkenbeard 1975b]
- dimer (2 * 53000, SDS-PAGE); Gallus gallus, Cricetinae [Miziorko 1975, Reed 1975a, Reed 1975b, Miziorko 1988, Tomoda 2004]
- dimer (2 * 55000, synthase II, SDS-PAGE); Gallus gallus [Clinkenbeard 1975a, Clinkenbeard 1975b]
- dimer (2 * 57000, gel filtration); Gallus gallus [Reed 1975a]
- dimer (2 * 57600); Gallus gallus [Chun 2000b]
- dimer (2 * 58000, synthases III and IV, SDS-PAGE); Gallus gallus [Clinkenbeard 1975b]

Molecular weight:
- 100000 Da; Gallus gallus, Bos taurus [Lowe 1985a]
- 100000 Da (cytosolic enzyme, sedimentation equilibrium); Gallus gallus [Clinkenbeard 1975a]
- 100000 Da (gel filtration, synthases I, II, III, IV, multiple forms of cytoplasmic enzyme); Gallus gallus [Clinkenbeard 1975b]
- 105000 Da (sedimentation equlibrium); Gallus gallus [Miziorko 1975, Reed 1975a, Reed 1975b, Miziorko 1988]
- 111000 Da (gel filtration); Bos taurus [Lowe 1985a]
- 116000 Da (gel filtration); Gallus gallus [Chun 2000b]
- 119300 Da (sedimentation velocity and light-scattering); Bos taurus [Lowe 1985a]
- 120000 Da (gel filtration); Homo sapiens [Rokosz 1994]
- 130000 Da; Saccharomyces cerevisiae [Lowe 1985a]
- 130000 Da (gel filtration); Saccharomyces cerevisiae [Middleton 1972b, Middleton 1975]
- 37500 Da (mass spectrometric sequencing); Methanothermococcus thermolithotrophicus [Voegeli 2018]
- 42000 Da (2 * 42000, calculated from amino acid sequence); Enterococcus faecalis [Sutherlin 2002]
- 45000 Da (2 * 45000, SDS-PAGE); Enterococcus faecalis [Sutherlin 2002]
- 47900 Da (2 * 47900, SDS-PAGE); Bos taurus [Lowe 1985a]
- 50000 Da (SDS-PAGE, immunoblot by antibodies, prediction from cDNA nucleotide sequence); Blattella germanica [Cabano 1997]
- 50000 Da (recombinant enzyme, epressed in Mev-1 cells); Sus scrofa [Barrero 2001]
- 50100 Da (calculated from sequence); Chamaemelum nobile [Cheng 2016]
- 50700 Da (calculated from sequence); Matricaria chamomilla [Tao 2016]
- 51040 Da (predicted from cDNA sequence); Arabidopsis thaliana [Montamat 1995]
- 51280 Da (x * 51280, calculated from amino acid sequence); Hevea brasiliensis [Liao 2014a]
- 51975 Da (x * 51975, matrix-assisted laser desorption ionization-time of flight mass spectrometry); Haloferax volcanii [VanNice 2013]
- 52000 Da (2 * 52000, mitochondrial synthase, synthase I, SDS-PAGE); Gallus gallus [Clinkenbeard 1975b]
- 52400 Da (x * 52400, SDS-PAGE); Brassica juncea [Liao 2014b]
- 53000 Da (2 * 53000, SDS-PAGE); Gallus gallus, Cricetinae [Miziorko 1975, Reed 1975a, Reed 1975b, Miziorko 1988, Tomoda 2004]
- 53000 Da (SDS-PAGE); Gallus gallus [Scharnagl 1995]
- 55000 Da (2 * 55000, synthase II, SDS-PAGE); Gallus gallus [Clinkenbeard 1975a, Clinkenbeard 1975b]
- 55500 Da (SDS-PAGE); Arabidopsis thaliana [Montamat 1995]
- 56000 Da (recombinant enzyme, epressed in Escherichia coli); Sus scrofa [Barrero 2001]
- 56800 Da (determined by MALDI-TOF mass spectrometry); Mus musculus [Andringa 2008]
- 57000 Da (2 * 57000, gel filtration); Gallus gallus [Reed 1975a]
- 57250 Da (deduced amino acid sequence); Cricetulus griseus [Montamat 1995]
- 57290 Da (deduced amino acid sequence); Homo sapiens [Montamat 1995]
- 57370 Da (deduced amino acid sequence); Rattus norvegicus [Montamat 1995]
- 57490 Da (deduced amino acid sequence); Gallus gallus [Montamat 1995]
- 57600 Da (2 * 57600); Gallus gallus [Chun 2000b]
- 57600 Da (SDS-PAGE); Gallus gallus [Misra 1993]
- 58000 Da (2 * 58000, synthases III and IV, SDS-PAGE); Gallus gallus [Clinkenbeard 1975b]
- 65000 Da (x * 65000, SDS-PAGE); Haloferax volcanii [VanNice 2013]
- 83900 Da (analytical ultracentrifugation); Enterococcus faecalis [Sutherlin 2002]
- 84300 Da (calculated from amino acid sequence); Enterococcus faecalis [Sutherlin 2002]
- 88000 Da (gel filtration); Gallus gallus [Page 1978]
- 90000 Da (gel filtration, synthase I); Gallus gallus [Clinkenbeard 1975b]
- 94000-100000 Da (gel filtration, synthase II); Gallus gallus [Clinkenbeard 1975b]
- 94600 Da (sedimentation equilibrium); Bos taurus [Lowe 1985a]
- 96000 Da (gel filtration); Gallus gallus [Reed 1975a]
- 96000-105000 Da (gel filtration, mitochondrial synthase); Gallus gallus [Clinkenbeard 1975b]

pH optimum:
- 8 (activity assay); Homo sapiens [Andrew Skaff 2010]
- 8 (assay at); Haloferax volcanii [VanNice 2013]
- 8.2 (activity assay); Mus musculus [Andringa 2008]
- 8.5; Brassica juncea, Haloferax volcanii [Nagegowda 2004, VanNice 2013]
- 9.2 (synthase II); Gallus gallus [Clinkenbeard 1975b]
- 9.3 (synthase I); Gallus gallus [Clinkenbeard 1975b]
- 9.4; Gallus gallus [Clinkenbeard 1975a, Menahan 1981]
- 9.4 (synthase III); Gallus gallus [Clinkenbeard 1975b]
- 9.5; Gallus gallus [Misra 1995]
- 9.8; Enterococcus faecalis [Sutherlin 2002]

References:
[Middleton 1972b] Middleton, B.; Tubbs, P.K. The purification and some properties of 3-hydroxy-3-methylglutaryl-coenzyme A synthase from baker's yeast (1972), Biochem. J., 126, 27-34.
[Allred 1973] Allred, J.B. Properties and subcellular distribution of enzymes required for acetoacetate biosynthesis in chicken liver (1973), Biochim. Biophys. Acta, 297, 22-30.
[Cornforth 1974] Cornforth, J.W.; Phillips, G.T. Substrate stereochemistry of 3-hydroxy-3-methylglutaryl-coenzyme A synthase (1974), Eur. J. Biochem., 42, 591-604.
[Clinkenbeard 1975a] Clinkenbeard, K.D.; Sugiyama, T.; Lane, M.D. Cytosolic 3-hydroxy-3-methylglutaryl-CoA synthase from chicken liver (1975), Methods Enzymol., 35 B, 160-167.
[Clinkenbeard 1975b] Clinkenbeard, K.D.; Sugiyama, T.; Reed, W.D.; Lane, M.D. Cyoplasmic 3-hydroxy-3-methylglutaryl coenzyme A synthase from liver (1975), J. Biol. Chem., 250, 3124-3135.
[Middleton 1975] Middleton, B.; Tubbs, P.K. 3-Hydroxy-3-methylglutaryl-CoA synthase from baker's yeast (1975), Methods Enzymol., 35 B, 173-177.
[Miziorko 1975] Miziorko, H.M.; Clinkenbeard, K.D.; Reed, W.D.; Lane, M.D. 3-Hydroxy-3-methylglutaryl coenzyme A synthase (1975), J. Biol. Chem., 250, 5768-5773.
[Reed 1975a] Reed, W.D.; Clinkenbeard, K.D.; Lane, M.D. Molecular and catalytic properties of mitochondrial (ketogenic) 3-hydroxy-3-methylglutaryl coenzyme A synthase of liver (1975), J. Biol. Chem., 250, 3117-3123.
[Reed 1975b] Reed, W.D.; Lane, M.D. Mitochondrial 3-hydroxy-3-methylglutaryl-CoA synthase from chicken liver (1975), Methods Enzymol., 35 B, 155-160.
[Page 1978] Page, M.A.; Tubbs, P.K. Some properties of 3-hydroxy-3-methylglutaryl-coenzyme A synthase from ox liver (1978), Biochem. J., 173, 925-928.
[Menahan 1981] Menahan, L.A.; Hron, W.T.; Hinkelman, D.G.; Miziorko, H.M. Interrelationships between 3-hydroxy-3-methylglutaryl-CoA synthase, aetoacetyl-CoA and ketogenesis (1981), Eur. J. Biochem., 119, 287-296.
[Lowe 1985a] Lowe, D.M.; Tubbs, P.K. 3-Hydroxy-3-methylglutaryl-coenzyme A synthase from ox liver (1985), Biochem. J., 227, 591-599.
[Lowe 1985b] Lowe, D.M.; Tubbs, P.K. Succinylation and inactivation of 3-hydroxy-3-methylglutaryl-CoA synthase by succinyl-CoA and its possible relevance to the control of ketogenesis (1985), Biochem. J., 232, 37-42.
[Miziorko 1985] Miziorko, H.M.; Behnke, C.E. Active-site directed inhibition of 3-hydroxy-3-methylglutaryl coenzyme A synthase by 3-chloropropionyl coenzyme A (1985), Biochemistry, 34, 3174-3179.
[Greenspan 1987] Greenspan, M.D.; Yudkovitz, J.B.; Lo, C.Y.L.; Chen, J.S.; Alberts, A.W.; Hunt, V.M.; Chang, M.N.; Yang, S.S.; Thompson, K.L.; Chiang, Y.C.P.; Chabala, J.C.; Monaghan, R.L.; Schwartz, R.L. Inhibition of hydroxymethylglutaryl-coenzyme A synthase by L659,699 (1987), Proc. Natl. Acad. Sci. USA, 84, 7488-7492.
[Miziorko 1988] Miziorko, H.M. 3-Hydroxy-3-methylglutaryl-CoA synthase from chicken liver (1988), Methods Enzymol., 110, 19-26.
[Mayer 1990] Mayer, R.J.; Louis-Flamberg, P.; Elliott, J.D.; Fisher, M.; Leber, J. Inhibition of 3-hydroxy-3-methylglutaryl coenzyme A synthase by antibiotic 1233A and other beta-lactones (1990), Biochem. Biophys. Res. Commun., 169, 610-616.
[Greenspan 1993] Greenspan, M.D.; Bull, H.B.; Yudkovitz, J.B.; Hanf, D.P.; Alberts, A.W. Inhibition of 3-hydroxy-3-methylglutaryl-CoA synthase and cholesterol biosynthesis by beta-lactone inhibitors and binding of these inhibitors to the enzyme (1993), Biochem. J., 289, 889-895.
[Misra 1993] Misra, I.; Narasimhan, C.; Miziorko, H.M. Avian 3-hydroxy-3-methylglutaryl-CoA synthase (1993), J. Biol. Chem., 268, 12129-12135.
[Rokosz 1994] Rokosz, L.L.; Boulton, D.A.; Butkiewicz, E.A.; Sanyal, G.; Cueto, M.A.; Lachance, P.A.; Hermes, J.D. Human cytoplasmic 3-hydroxy-3-methylglutaryl coenzyme A synthase: expression, purification, andcharacterization of recombinant wild-type and cys-129 mutant enzymes (1994), Arch. Biochem. Biophys., 312, 1-13.
[Misra 1995] Misra, I.; Charlier, H.A.; Miziorko, H.M. Avian cytosolic 3-hydroxy-3-methylglutaryl-CoA synthase. Evaluation of the role of cysteines in reaction chemistry (1995), Biochim. Biophys. Acta, 1247, 253-259.
[Montamat 1995] Montamat, F.; Guilloton, M.; Karst, F.; Delrot, S. Isolation and characterization of a cDNA encoding Arabidopsis thaliana 3-hydroxy-3-methylglutaryl-coenzyme A synthase (1995), Gene, 167, 197-201.
[Scharnagl 1995] Scharnagl, H.; März, W.; Schliack, M.; Löser, R.; Gross, W. A novel assay of cytosolic 3-hydroxy-3-methylglutaryl-coenzyme A synthase activity using reversed-phase ion-pair chromatography: demonstration that Lifibrol (K12.148) modulates the enzyme activity (1995), J. Lipid Res., 36, 622-627.
[Misra 1996] Misra, I.; Miziorko, H.M. Evidence for the interaction of avian 3-hydroxy-3-methylglutaryl-CoA synthase H264 with acetoacetyl-CoA (1996), Biochemistry, 35, 9610-9616.
[Cabano 1997] Cabano, J.; Buesa, C.; Hegardt, F.G.; Marrero, P.F. Catalytic properties of recombinant 3-hydroxy-3-methylglutaryl coenzyme A synthase-1 from Blattella germanica (1997), Insect Biochem. Mol. Biol., 27, 499-505.
[Chun 2000b] Chun, K.Y.; Vinarov, D.A.; Zajicek, J.; Miziorko, H.M. 3-hydroxy-3-methylglutaryl-CoA synthase. A role for glutamate 95 in general acid/base catalysis of C-C bond formation (2000), J. Biol. Chem., 275, 17946-17953.
[Barrero 2001] Barrero, M.J.; Alho, C.S.; Ortiz, J.A.; Hegardt, F.G.; Haro, D.; Marrero, P.F. Low activity of mitochondrial HMG-CoA synthase in liver of starved pigletsis due to low levels of protein despite high mRNA levels (2001), Arch. Biochem. Biophys., 385, 364-371.
[Casals 2001] Casals, N.; Buesa, C.; Marrero, P.F.; Belles, X.; Hegardt, F.G. 3-Hydroxy-3-methylglutaryl coenzyme A synthase-1 of Blattella germanica has structural and functional features of an active retrogene (2001), Insect Biochem. Mol. Biol., 31, 425-433.
[Sutherlin 2002] Sutherlin, A.; Hedl, M.; Sanchez-Neri, B.; Burgner, J.W.; Stauffacher, C.V.; Rodwell, V.W. Enterococcus faecalis 3-hydroxy-3-methylglutaryl coenzyme A synthase, an enzyme of isopentenyl diphosphate biosynthesis (2002), J. Bacteriol., 184, 4065-4070.
[Hegardt 1999] Hegardt, F.G. Mitochondrial 3-hydroxy-3-methylglutaryl-CoA synthase: a control enzyme in ketogenesis (1999), Biochem. J., 338, 569-582.
[Nagegowda 2004] Nagegowda, D.A.; Bach, T.J.; Chye, M.L. Brassica juncea 3-hydroxy-3-methylglutaryl (HMG)-CoA synthase 1: expression and characterization of recombinant wild-type and mutant enzymes (2004), Biochem. J., 383, 517-527.
[Tomoda 2004] Tomoda, H.; Ohbayashi, N.; Morikawa, Y.; Kumagai, H.; Omura, S. Binding site for fungal beta-lactone hymeglusin on cytosolic 3-hydroxy-3-methylglutaryl coenzyme A synthase (2004), Biochim. Biophys. Acta, 1636, 22-28.
[Campobasso 2004] Campobasso, N.; Patel, M.; Wilding, I.E.; Kallender, H.; Rosenberg, M.; Gwynn, M.N. Staphylococcus aureus 3-hydroxy-3-methylglutaryl-CoA synthase: crystal structure and mechanism (2004), J. Biol. Chem., 279, 44883-44888.
[Alex 2000] Alex, D.; Bach, T.J.; Chye, M.L. Expression of Brassica juncea 3-hydroxy-3-methylglutaryl CoA synthase is developmentally regulated and stress-responsive (2000), Plant J., 22, 415-426.
[Sirinupong 2005] Sirinupong, N.; Suwanmanee, P.; Doolittle, R.F.; Suvachitanont, W. Molecular cloning of a new cDNA and expression of 3-hydroxy-3-methylglutaryl-CoA synthase gene from Hevea brasiliensis (2005), Planta, 221, 502-512.
[Nagegowda 2005] Nagegowda, D.A.; Ramalingam, S.; Hemmerlin, A.; Bach, T.J.; Chye, M.L. Brassica juncea HMG-CoA synthase: localization of mRNA and protein (2005), Planta, 221, 844-856.
[Steussy 2006] Steussy, C.N.; Robison, A.D.; Tetrick, A.M.; Knight, J.T.; Rodwell, V.W.; Stauffacher, C.V.; Sutherlin, A.L. A structural limitation on enzyme activity: the case of HMG-CoA synthase (2006), Biochemistry, 45, 14407-14414.
[Bearfield 2006] Bearfield, J.C.; Keeling, C.I.; Young, S.; Blomquist, G.J.; Tittiger, C. Isolation, endocrine regulation and mRNA distribution of the 3-hydroxy-3-methylglutaryl coenzyme A synthase (HMG-S) gene from the pine engraver, Ips pini (Coleoptera: Scolytidae) (2006), Insect Mol. Biol., 15, 187-195.
[Bode 2006] Bode, H.B.; Ring, M.W.; Schwaer, G.; Kroppenstedt, R.M.; Kaiser, D.; Mueller, R. 3-Hydroxy-3-methylglutaryl-coenzyme A (CoA) synthase is involved in biosynthesis of isovaleryl-CoA in the myxobacterium Myxococcus xanthus during fruiting body formation (2006), J. Bacteriol., 188, 6524-6528.
[Camarero 2006] Camarero, N.; Mascaro, C.; Mayordomo, C.; Vilardell, F.; Haro, D.; Marrero, P.F. Ketogenic HMGCS2 Is a c-Myc target gene expressed in differentiated cells of human colonic epithelium and down-regulated in colon cancer (2006), Mol. Cancer Res., 4, 645-653.
[Castro 2007] Castro, J.; Amigo, L.; Miquel, J.F.; Gaelman, C.; Crovari, F.; Raddatz, A.; Zanlungo, S.; Jalil, R.; Rudling, M.; Nervi, F. Increased activity of hepatic microsomal triglyceride transfer protein and bile acid synthesis in gallstone disease (2007), Hepatology, 45, 1261-1266.
[Liu 2008] Liu, M.H.; Li, J.; Shen, P.; Husna, B.; Tai, E.S.; Yong, E.L. A natural polymorphism in peroxisome proliferator-activated receptor-alpha hinge region attenuates transcription due to defective release of nuclear receptor corepressor from chromatin (2008), Mol. Endocrinol., 22, 1078-1092.
[Andrew Skaff 2010] Andrew Skaff, D.; Miziorko, H.M. A visible wavelength spectrophotometric assay suitable for high-throughput screening of 3-hydroxy-3-methylglutaryl-CoA synthase (2010), Anal. Biochem., 396, 96-102.
[Yi 2010] Yi, W.; Fu, P.; Fan, Z.; Aso, H.; Tian, C.; Meng, Y.; Liu, J.; Yamori, Y.; Nara, Y.; Ying, C. Mitochondrial HMG-CoA synthase partially contributes to antioxidant protection in the kidney of stroke-prone spontaneously hypertensive rats (2010), Nutrition, 26, 1176-1180.
[Andringa 2008] Andringa, K.K.; Bajt, M.L.; Jaeschke, H.; Bailey, S.M. Mitochondrial protein thiol modifications in acetaminophen hepatotoxicity: effect on HMG-CoA synthase (2008), Toxicol. Lett., 177, 188-197.
[Shafqat 2010] Shafqat, N.; Turnbull, A.; Zschocke, J.; Oppermann, U.; Yue, W.W. Crystal structures of human HMG-CoA synthase isoforms provide insights into inherited ketogenesis disorders and inhibitor design (2010), J. Mol. Biol., 398, 497-506.
[Puisac 2012] Puisac, B.; Ramos, M.; Arnedo, M.; Menao, S.; Gil-Rodriguez, M.C.; Teresa-Rodrigo, M.E.; Pie, A.; de Karam, J.C.; Wesselink, J.J.; Gimenez, I.; Ramos, F.J.; Casals, N.; Gomez-Puertas, P.; Hegardt, F.G.; Pie, J. Characterization of splice variants of the genes encoding human mitochondrial HMG-CoA lyase and HMG-CoA synthase, the main enzymes of the ketogenesis pathway (2012), Mol. Biol. Rep., 39, 4777-4785.
[Wang 2012] Wang, H.; Nagegowda, D.A.; Rawat, R.; Bouvier-Nave, P.; Guo, D.; Bach, T.J.; Chye, M.L. Overexpression of Brassica juncea wild-type and mutant HMG-CoA synthase 1 in Arabidopsis up-regulates genes in sterol biosynthesis and enhances sterol production and stress tolerance (2012), Plant Biotechnol. J., 10, 31-42.
[Satoh 2013] Satoh, M.; Haruta-Satoh, E.; Yamada, M.; Kado, S.; Nomura, F. Overexpression of hydroxymethylglutaryl CoA synthase 2 and 2,4-dienoyl-CoA reductase in rat pancreas following chronic alcohol consumption (2013), Pancreas, 42, 475-482.
[VanNice 2013] VanNice, J.C.; Skaff, D.A.; Wyckoff, G.J.; Miziorko, H.M. Expression in Haloferax volcanii of 3-hydroxy-3-methylglutaryl coenzyme A synthase facilitates isolation and characterization of the active form of a key enzyme required for polyisoprenoid cell membrane biosynthesis in halophilic archaea (2013), J. Bacteriol., 195, 3854-3862.
[Mathews 2014] Mathews, E.S.; Mawdsley, D.J.; Walker, M.; Hines, J.H.; Pozzoli, M.; Appel, B. Mutation of 3-hydroxy-3-methylglutaryl CoA synthase I reveals requirements for isoprenoid and cholesterol synthesis in oligodendrocyte migration arrest, axon wrapping, and myelin gene expression (2014), J. Neurosci., 34, 3402-3412.
[Liu 2014] Liu, Y.; Zhao, Y.; Zhang, M.; Su, P.; Wang, X.; Zhang, X.; Gao, W.; Huang, L. Cloning and characterisation of the gene encoding 3-hydroxy-3-methylglutaryl-CoA synthase in Tripterygium wilfordii (2014), Molecules, 19, 19696-19707.
[Liao 2014a] Liao, P.; Wang, H.; Hemmerlin, A.; Nagegowda, D.A.; Bach, T.J.; Wang, M.; Chye, M.L. Past achievements, current status and future perspectives of studies on 3-hydroxy-3-methylglutaryl-CoA synthase (HMGS) in the mevalonate (MVA) pathway (2014), Plant Cell Rep., 33, 1005-1022.
[Liao 2014b] Liao, P.; Wang, H.; Wang, M.; Hsiao, A.S.; Bach, T.J.; Chye, M.L. Transgenic tobacco overexpressing Brassica juncea HMG-CoA synthase 1 shows increased plant growth, pod size and seed yield (2014), PLoS ONE, 9, e98264.
[Kai 2013] Kai, G.; Li, S.; Wang, W.; Lu, Y.; Wang, J.; Liao, P.; Cui, L. Molecular cloning and expression analysis of a gene encoding 3-hydroxy-3-methylglutaryl-CoA synthase from Camptotheca acuminata (2013), Russ. J. Plant Physiol., 60, 131-138.
[Wang 2016] Wang, F.; Xiang, H.; Fischer, G.; Liu, Z.; Dupont, M.J.; Hogan, Q.H.; Yu, H. HMG-CoA synthase isoenzymes 1 and 2 localize to satellite glial cells in dorsal root ganglia and are differentially regulated by peripheral nerve injury (2016), Brain Res., 1652, 62-70 .
[Liu 2019] Liu, W.; Zhang, Z.; Zhu, W.; Ren, Z.; Jia, L.; Li, W.; Ma, Z. Evolutionary conservation and divergence of genes encoding 3-hydroxy-3-methylglutaryl coenzyme A synthase in the allotetraploid cotton species Gossypium hirsutum (2019), Cells, 8, 412 .
[Tao 2016] Tao, T.; Chen, Q.; Meng, X.; Yan, J.; Xu, F.; Chang, J. Molecular cloning, characterization, and functional analysis of a gene encoding 3-hydroxy-3-methylglutaryl-coenzyme A synthase from Matricaria chamomilla (2016), Genes Genomics, 38, 1179-1187 .
[Zhao 2017] Zhao, L.; Fan, J.; Xia, S.; Pan, Y.; Liu, S.; Qian, G.; Qian, Z.; Kang, H.B.; Arbiser, J.L.; Pollack, B.P.; Kudchadkar, R.R.; Lawson, D.H.; Rossi, M.; Abdel-Wahab, O.; Merghoub, T.; Khoury, H.J.; Khuri, F.R.; Boise, L.H.; Lonial, S.; Chen, F.; Chen, J.; Lin, R. HMG-CoA synthase 1 is a synthetic lethal partner of BRAFV600E in human cancers (2017), J. Biol. Chem., 292, 10142-10152 .
[Cheng 2016] Cheng, S.; Wang, X.; Xu, F.; Chen, Q.; Tao, T.; Lei, J.; Zhang, W.; Liao, Y.; Chang, J.; Li, X. Cloning, expression profiling and functional analysis of CnHMGS, a gene encoding 3-hydroxy-3-methylglutaryl coenzyme A synthase from Chamaemelum nobile (2016), Molecules, 21, 316 .
[Voegeli 2018] Voegeli, B.; Engilberge, S.; Girard, E.; Riobe, F.; Maury, O.; Erb, T.J.; Shima, S.; Wagner, T. Archaeal acetoacetyl-CoA thiolase/HMG-CoA synthase complex channels the intermediate via a fused CoA-binding site (2018), Proc. Natl. Acad. Sci. USA, 115, 3380-3385 .
[Wu 2018] Wu, C.; Lan, L.; Li, Y.; Nie, Z.; Zeng, R. The relationship between latex metabolism gene expression with rubber yield and related traits in Hevea brasiliensis (2018), BMC Genomics, 19, 897 .